Kinetic measurements of one enzymatic reaction
Homo sapiens: L-aminoadipate-semialdehyde dehydrogenase (EC 1.2.1.31), ALDH7A1 (P49419). Source: Aldehyde dehydrogenase 7A1 (ALDH7A1) is a novel enzyme involved in cellular defense against hyperosmotic stress (PMID 20207735).
  - forward direction; rate law Michaelis-Menten; recombinant; pH 8, 25 °C; Vmax/Km(L-2-Aminoadipate 6-semialdehyde) 0.02717 l g^-1 s^-1, Vmax 4.603e-06 ± 5.417e-07 mol s^-1 g^-1, Km(L-2-Aminoadipate 6-semialdehyde) 0.000169 ± 9.5e-06 M, concentration(NAD+) 0.001 M
Homo sapiens: L-aminoadipate-semialdehyde dehydrogenase (EC 1.2.1.31), ALDH7A1 (P49419). Source: L-Pipecolic acid metabolism in human liver: L-alpha-aminoadipate delta-semialdehyde oxidoreductase (PMID 2160277).
  - forward direction; pH 8; Km(L-2-Aminoadipate 6-semialdehyde) 0.000181 M, concentration(L-2-Aminoadipate 6-semialdehyde) 5e-08 to 4e-07 M, concentration(NAD+) 0.0005 M, Vmax 1.19e-09 mol s^-1 g^-1
  - forward direction; pH 8; concentration(NAD+) 1e-07 to 5e-07 M, concentration(L-2-Aminoadipate 6-semialdehyde) 0.0001 M, Km(NAD+) 0.000454 M, Vmax 2.382e-09 mol s^-1 g^-1

Reaction: NAD+ + H2O + L-2-Aminoadipate 6-semialdehyde <-> NADH + H+ + L-2-Aminoadipate (SABIO-RK)
Pathways: Biosynthesis of secondary metabolites; Lysine degradation; Metabolic pathways
KEGG Reaction: R03102
MetaNetX Reaction: MNXR151528
Rhea Reaction: 12311
MetaCyc Reaction: ALLYSINE-DEHYDROG-RXN